Ligand: 3-Methoxytyramine
Organism: Mus musculus

Receptors in cell-cell communication lists:
Taar1 (Trace amine-associated receptor 1): listed by MEBOCOST; metabolite receptor; PMID 22483291